Molecular Features of the Serrated Pathway to Colorectal Cancer: Current Knowledge and Future Directions
Molecular Features of the Serrated Pathway to Colorectal Cancer: Current Knowledge and Future Directions. Carla Satorres, et al. Gut Liver. 2021 Jan 15;15(1):31-43. PMC7817929, F3

Schematic view of serrated pathway progression.mRNA, microRNA; HP, hyperplastic polyp; CIMP, CpG island hypermethylator phenotype; MMR, mismatch repair system; SSL, sessile serrated lesion; SSL-CD, SSL with cytological dysplasia; CIMP-H, CIMP-high; MSI, microsatellite instability; MSS, microsatellite stability; TSA, traditional serrated adenoma; CIMP-L, CIMP-low.

Text mining of the figure suggests these Homo sapiens genes: BRAF, KRAS, HP, RNF43, ZNRF3, MCC, AXIN2, MLH1, MGMT, TP53
